Bcl-2 Modulation in p53 Signaling Pathway by Flavonoids: A Potential Strategy towards the Treatment of Cancer
Bcl-2 Modulation in p53 Signaling Pathway by Flavonoids: A Potential Strategy towards the Treatment of Cancer. Noor Rahman, et al. Int J Mol Sci. 2021 Nov;22(21):11315. PMC8582810, F2

Selected chemical structures of flavonols targeting Bcl-2 in the p53 pathway. Two benzene rings (A and B) connected via a heterocyclic pyran ring (C).
